CENP-A NAC-CAD complex

Organism: Homo sapiens

Subunits
Centromere protein S (APITD1, UniProt Q8N2Z9). DNA-binding component of the FA core complex involved in DNA damage repair and genome maintenance. Required for optimal chromatin association of the FA core complex. Required for efficient damage-induced monoubiquitination and focus formation of FANCD2. Stabilizes FAAD24, FANCM and STRA13/CENPX in the FA core complex. Plays a role in DNA interstrand cross-linking (ICL) repair and in recovery of replication forks stalled by topoisomerase I-DNA cleavage intermediates induced by camptothecin. Component of the heterotetrameric CENP-T-W-S-X complex that binds and supercoils DNA, and plays an important role in kinetochore assembly. Component of the APITD1/CENPS complex that is essential for the stable assembly of the outer kinetochore. Plays an important role in mitotic progression and chromosome segregation. Component of the CENPA-CAD (nucleosome distal) complex, a complex recruited to centromeres which is involved in assembly of kinetochore proteins, mitotic progression and chromosome segregation.
Centromere protein C (CENPC, UniProt Q03188). Component of the CENPA-NAC (nucleosome-associated) complex, a complex that plays a central role in assembly of kinetochore proteins, mitotic progression and chromosome segregation. The CENPA-NAC complex recruits the CENPA-CAD (nucleosome distal) complex and may be involved in incorporation of newly synthesized CENPA into centromeres. CENPC recruits DNA methylation and DNMT3B to both centromeric and pericentromeric satellite repeats and regulates the histone code in these regions.
Centromere protein H (CENPH, UniProt Q9H3R5). Component of the CENPA-NAC (nucleosome-associated) complex, a complex that plays a central role in assembly of kinetochore proteins, mitotic progression and chromosome segregation. The CENPA-NAC complex recruits the CENPA-CAD (nucleosome distal) complex and may be involved in incorporation of newly synthesized CENPA into centromeres. Required for chromosome congression and efficiently align the chromosomes on a metaphase plate.
Centromere protein K (CENPK, UniProt Q9BS16). Component of the CENPA-CAD (nucleosome distal) complex, a complex recruited to centromeres which is involved in assembly of kinetochore proteins, mitotic progression and chromosome segregation. May be involved in incorporation of newly synthesized CENPA into centromeres via its interaction with the CENPA-NAC complex. Acts in coordination with CASC5/KNL1 to recruit the NDC80 complex to the outer kinetochore.
Centromere protein L (CENPL, UniProt Q8N0S6). Component of the CENPA-CAD (nucleosome distal) complex, a complex recruited to centromeres which is involved in assembly of kinetochore proteins, mitotic progression and chromosome segregation. May be involved in incorporation of newly synthesized CENPA into centromeres via its interaction with the CENPA-NAC complex.
Centromere protein M (CENPM, UniProt Q9NSP4). Component of the CENPA-NAC (nucleosome-associated) complex, a complex that plays a central role in assembly of kinetochore proteins, mitotic progression and chromosome segregation. The CENPA-NAC complex recruits the CENPA-CAD (nucleosome distal) complex and may be involved in incorporation of newly synthesized CENPA into centromeres.
Centromere protein N (CENPN, UniProt Q96H22). Component of the CENPA-NAC (nucleosome-associated) complex, a complex that plays a central role in assembly of kinetochore proteins, mitotic progression and chromosome segregation. The CENPA-NAC complex recruits the CENPA-CAD (nucleosome distal) complex and may be involved in incorporation of newly synthesized CENPA into centromeres. CENPN is the first protein to bind specifically to CENPA nucleosomes and the direct binding of CENPA nucleosomes by CENPN is required for centromere assembly. Required for chromosome congression and efficiently align the chromosomes on a metaphase plate.
Centromere protein O (CENPO, UniProt Q9BU64). Component of the CENPA-CAD (nucleosome distal) complex, a complex recruited to centromeres which is involved in assembly of kinetochore proteins, mitotic progression and chromosome segregation. May be involved in incorporation of newly synthesized CENPA into centromeres via its interaction with the CENPA-NAC complex. Modulates the kinetochore-bound levels of NDC80 complex.
Centromere protein P (CENPP, UniProt Q6IPU0). Component of the CENPA-CAD (nucleosome distal) complex, a complex recruited to centromeres which is involved in assembly of kinetochore proteins, mitotic progression and chromosome segregation. May be involved in incorporation of newly synthesized CENPA into centromeres via its interaction with the CENPA-NAC complex.
Centromere protein Q (CENPQ, UniProt Q7L2Z9). Component of the CENPA-CAD (nucleosome distal) complex, a complex recruited to centromeres which is involved in assembly of kinetochore proteins, mitotic progression and chromosome segregation. May be involved in incorporation of newly synthesized CENPA into centromeres via its interaction with the CENPA-NAC complex.
Centromere protein T (CENPT, UniProt Q96BT3). Component of the CENPA-NAC (nucleosome-associated) complex, a complex that plays a central role in assembly of kinetochore proteins, mitotic progression and chromosome segregation. The CENPA-NAC complex recruits the CENPA-CAD (nucleosome distal) complex and may be involved in incorporation of newly synthesized CENPA into centromeres. Part of a nucleosome-associated complex that binds specifically to histone H3-containing nucleosomes at the centromere, as opposed to nucleosomes containing CENPA. Component of the heterotetrameric CENP-T-W-S-X complex that binds and supercoils DNA, and plays an important role in kinetochore assembly. CENPT has a fundamental role in kinetochore assembly and function. It is one of the inner kinetochore proteins, with most further proteins binding downstream. Required for normal chromosome organization and normal progress through mitosis.
Centromere protein R (ITGB3BP, UniProt Q13352). Transcription coregulator that can have both coactivator and corepressor functions. Isoform 1, but not other isoforms, is involved in the coactivation of nuclear receptors for retinoid X (RXRs) and thyroid hormone (TRs) in a ligand-dependent fashion. In contrast, it does not coactivate nuclear receptors for retinoic acid, vitamin D, progesterone receptor, nor glucocorticoid. Acts as a coactivator for estrogen receptor alpha. Acts as a transcriptional corepressor via its interaction with the NFKB1 NF- kappa-B subunit, possibly by interfering with the transactivation domain of NFKB1. Induces apoptosis in breast cancer cells, but not in other cancer cells, via a caspase-2 mediated pathway that involves mitochondrial membrane permeabilization but does not require other caspases. May also act as an inhibitor of cyclin A- associated kinase. Also acts a component of the CENPA-CAD (nucleosome distal) complex, a complex recruited to centromeres which is involved in assembly of kinetochore proteins, mitotic progression and chromosome segregation. May be involved in incorporation of newly synthesized CENPA into centromeres via its interaction with the CENPA-NAC complex
Centromere protein U (CENPU, UniProt Q71F23). Component of the CENPA-NAC (nucleosome-associated) complex, a complex that plays a central role in assembly of kinetochore proteins, mitotic progression and chromosome segregation. The CENPA-NAC complex recruits the CENPA-CAD (nucleosome distal) complex and may be involved in incorporation of newly synthesized CENPA into centromeres. Plays an important role in the correct PLK1 localization to the mitotic kinetochores. A scaffold protein responsible for the initial recruitment and maintenance of the kinetochore PLK1 population until its degradation. Involved in transcriptional repression.